EC 6.2.1.2: medium-chain acyl-CoA ligase

Other names: acyl-activating enzyme; butyryl-CoA synthetase; fatty acid thiokinase (medium chain)
Class: Ligases (EC 6.-.-.-) > Forming carbon-sulfur bonds (EC 6.2.-.-) > Acid--thiol ligases (EC 6.2.1.-)
Reaction catalysed:
- a medium-chain fatty acid + ATP + CoA = a medium-chain fatty acyl-CoA + AMP + diphosphate
Rhea reactions: a medium-chain fatty acid + ATP + CoA = a medium-chain fatty acyl-CoA + AMP + diphosphate (RHEA:48340)
Comments:
- Acts on fatty acids from C4 to C11 and on the corresponding 3-hydroxy and 2,3- or 3,4-unsaturated acids.
- The enzyme from the bacterium Pseudomonas putida also acts on 4-oxo and 4-hydroxy derivatives.
Cofactors recorded on its proteins: Mg(2+) (30), Mn(2+) (20)
Pathways recorded on its proteins:
- Lipid metabolism; fatty acid biosynthesis (8)
- Steroid metabolism; cholesterol metabolism (5)
- Lipid metabolism; fatty acid metabolism (3)
- Secondary metabolite biosynthesis (1)
- Antibiotic biosynthesis; cephalosporin C biosynthesis (1)
- Antibiotic biosynthesis; penicillin G biosynthesis (1)

Swiss-Prot proteins (52 in 18 organisms):
- Arabidopsis thaliana (Mouse-ear cress): AAE11 (Q9C8D4), AAE7 (Q8VZF1)
- Bos taurus (Bovine): ACSF2 (Q17QJ1), ACSM1 (Q9BEA2)
- Caenorhabditis elegans: acs-7 (Q17577)
- Danio rerio (Zebrafish) (Brachydanio rerio): acsf2 (Q0P4F7)
- Ectopseudomonas oleovorans (Pseudomonas oleovorans): alkK (Q00594)
- Homo sapiens (Human): ACSM2A (Q08AH3), ACSM2B (Q68CK6), ACSF2 (Q96CM8), ACSL3 (O95573), ACSL6 (Q9UKU0), ACSM1 (Q08AH1), ACSM3 (Q53FZ2), ACSM4 (P0C7M7), ACSM5 (Q6NUN0), ACSM6 (Q6P461)
- Macaca fascicularis (Crab-eating macaque) (Cynomolgus monkey): ACSF2 (Q4R4Z9)
- Metallosphaera sedula (strain ATCC 51363 / DSM 5348 / JCM 9185 / NBRC 15509 / TH2): Msed_0406 (A4YDT1), Msed_0394 (A4YDR9)
- Mus musculus (Mouse): Acsf2 (Q8VCW8), Acsl3 (Q9CZW4), Acsl6 (Q91WC3), Acsm1 (Q91VA0), Acsm2 (Q8K0L3), Acsm3 (Q3UNX5), Acsm4 (Q80W40), Acsm5 (Q8BGA8)
- Mycobacterium avium: mig (O33855)
- Mycobacterium bovis (strain ATCC BAA-935 / AF2122/97): fadD17 (Q7TWC5), fadD19 (Q7TWB7)
- Mycobacterium marinum (strain ATCC BAA-535 / M): fadD17 (B2HHZ8), fadD19 (B2HI05)
- Mycobacterium tuberculosis (strain ATCC 25618 / H37Rv): fadD17 (O53551), fadD19 (P9WQ51), fadD6 (O05307), fadD8 (O06417)
- Mycobacterium tuberculosis (strain CDC 1551 / Oshkosh): fadD19 (P9WQ50)
- Mycolicibacterium smegmatis (strain ATCC 700084 / mc(2)155) (Mycobacterium smegmatis): fadD19 (A0R4Q2)
- Penicillium rubens (strain ATCC 28089 / DSM 1075 / NRRL 1951 / Wisconsin 54-1255) (Penicillium chrysogenum): Pc21g20650 (B6HL15), aclA (B6HQT0), phl (B6HVC6)
- Pongo abelii (Sumatran orangutan) (Pongo pygmaeus abelii): ACSF2 (Q5R9G9), ACSL3 (Q5R668), ACSM3 (Q5REV5)
- Rattus norvegicus (Rat): Acsf2 (Q499N5), Acsl3 (Q63151), Acsl6 (P33124), Acsm2 (O70490), Acsm3 (Q6SKG1), Acsm4 (Q7TN78), Acsm5 (Q6AYT9)
